USA300HOU_pUSA300HOUMR0008 regulon
Staphylococcus aureus subsp. aureus USA300_TCH1516, Abasy Atlas

Targets (1):
- USA300HOU_pUSA300HOUMR0007, cadmium binding protein
